Caption: Schematic detailing the relationship among CaMKII-, BDNF-, and NMDAR-inducing LTP and morphine tolerance. Chronically activated MORs induce increases in Ca2+ levels and activation of the CaMKII signaling pathway at synapses, which subsequently triggers the release of BDNF and glutamate. On the one hand, BDNF directly induces LTP through downstream signaling, and, on the other hand, BDNF also upregulates the expression of NMDAR. An activated NMDAR signaling pathway not only directly induces LTP but also upregulates Ca2+ levels and activates the CaMKII signaling pathway. Finally, a mutual promotion circuit for CaMKII, BDNF, and NMDAR is formed and brings about morphine tolerance. Multiple miRNAs may be involved in regulating the circuit. MORs, μ opioid receptors; CaMKII, calcium/calmodulin-dependent protein kinase II; TrkB, tyrosine receptor kinase B; BDNF, brain-derived neurotrophic factor; miRNAs, microRNAs; LTP, long-term potentiation; NMDAR, N-methyl-D-aspartate receptor.
Paper: The Emerging Perspective of Morphine Tolerance: MicroRNAs. Teng J. Zhang, et al. Pain Res Manag. 2019;2019:9432965. PMC6515020, Figure 1
Pathway figure: Schematic detailing the relationship among CaMKII-, BDNF-, and NMDAR-inducing LTP and morphine tolerance
